A drug

Properties
  Formula: C19H27N5. HCl
  Exact mass: 361.2033
  Mol weight: 361.9121

Efficacy
  Antiglaucoma, Neuroleptic, alpha-Adrenergic receptor antagonist

Targets
  ADRA1

Pathways of the targets
  Neuroactive ligand-receptor interaction (hsa04080)
  Vascular smooth muscle contraction (hsa04270)

Class
  Ophthalmic agent
  DG03201  Intraocular pressure lowering agent

This drug is Dapiprazole hydrochloride (USAN).
KEGG drug D03648
Also called: Rev-Eyes (TN)

Classification
  Anatomical Therapeutic Chemical (ATC) classification > S SENSORY ORGANS > S01 OPHTHALMOLOGICALS > S01E ANTIGLAUCOMA PREPARATIONS AND MIOTICS > S01EX Other antiglaucoma preparations > S01EX02 Dapiprazole
  Drug groups > Ophthalmic agent > DG03201  Intraocular pressure lowering agent > DG01140  Dapiprazole
  Drug classes > Ophthalmic agent > DG03201  Intraocular pressure lowering agent
  Target-based classification of drugs > G Protein-coupled receptors > Rhodopsin family > Adrenaline > ADRA1

Comment
  ATC code: S01EX02
  Chemical structure group: DG01140
  Product (DG01140): D03648<US>

Cross-references
  CAS: 72822-13-0
  PubChem: 17397747
  LigandBox: D03648
